Organism: Blastobotrys adeninivorans (Yeast) (Arxula adeninivorans)

Member: Xanthine dehydrogenase, gene AXOR, UniProt R4ZGN4, EC 1.17.1.4
  hypoxanthine + NAD(+) + H2O = xanthine + NADH + H(+) [RHEA:24670] PMID:23773263
  xanthine + NAD(+) + H2O = urate + NADH + H(+) [RHEA:16669] PMID:23773263
  Cofactors: Mo-molybdopterin, [2Fe-2S] cluster, FAD
  Regulation: Completely inhibited by allopurinol and significantly inhibited by adenine. Inhibited by Fe(2+), Cd(2+) and Zn(2+) and strongly inhibited by Cu(2+). Mg(2+) and Mo(2+) have no effect on activity.
  Location: Cytoplasm
  Evidence for the pathway: experimental (PMID:23773263, PMID:25513995)

Pathway: Purine metabolism in Blastobotrys adeninivorans (Yeast) (Arxula adeninivorans).
